Olfr291 (MGI:MGI:3030125)
Organism: Mus musculus
Type: Gene Ontology causal activity model

Annotated activities:
- Or5ae2 acts causally upstream of or within G protein-coupled receptor signaling pathway [PMID 14611657]
- Or5ae2 acts causally upstream of or within sensory perception of smell [PMID 14611657]
- Or5ae2 has olfactory receptor activity [PMID 14611657]
Other statements:
- Or5ae2 (located in membrane) [PMID 14611657]